A biochemical reaction

Equation
Ornithine + 2-Oxoglutarate <=> 5-Amino-2-oxopentanoic acid + L-Glutamate

Substrate-product pairs
  L-Glutamate / 2-Oxoglutarate (RC00006)
  5-Amino-2-oxopentanoic acid / Ornithine (RC00006)

The reaction described above: 2,5-Diaminopentanoate:2-oxoglutarate aminotransferase
KEGG reaction R03248

Cross-references
  RHEA: 16020
